Category: Ambiguous Genitalia
Organism: Homo sapiens
Source: DisGeNet, disease

Members (5):
- AKR1C1, AKR1C2, AKR1C3, HSD17B3, LHCGR